Organism: Homo sapiens
Source: HGNC, mainclass

Members (3):
1. YBX1, YBX2, YBX3

Category: Y-box binding proteins